Data on one enzyme class from the literature (BRENDA) (part 3 of 4)

Heidemann, M.; Hintermair, C.; Voß, K.; Eick, D. Dynamic phosphorylation patterns of RNA polymerase II CTD during transcription (2013), Biochim. Biophys. Acta, 1829, 55-62.
Organisms: Drosophila melanogaster, Homo sapiens, Saccharomyces cerevisiae, Schizosaccharomyces pombe, Schizosaccharomyces pombe ATCC 24843
Function: malfunction (mutation of Cdk7 phosphorylation site Ser7 in substrate RNAPII CTD is lethal to human cells) [Homo sapiens]; malfunction (mutation of Thr4 in substrate RNAPII CTD is lethal to human cells. Replacement of Thr4 to alanine leads to a global defect in RNA elongation while few genes become activated and show an enrichment of RNAPII within the gene body. Hypoxia leads to activation of Plk3 and concomitant increase of Thr4-P levels, while knockdown of Plk3 by RNA interference decreases Thr4-P levels in mammalian cells) [Homo sapiens]; malfunction (mutation of Thr4 in substrate RNAPII CTD is not lethal to fission yeast cells) [Schizosaccharomyces pombe]; malfunction (the lethality caused by the substitution of Ser5 to alanine in CTD can be circumvented by covalent tethering of mRNA capping enzymes to the CTD in fission yeast) [Saccharomyces cerevisiae]; malfunction (the lethality caused by the substitution of Ser5 to alanine in CTD can be circumvented by covalent tethering of mRNA capping enzymes to the CTD in fission yeast. Mutation of Kin28 phosphorylation site Ser7 in substrate RNAPII CTD is not lethal to yeast cells. The substitution of tyrosine 1 by phenylalanine is lethal in Saccharomyces cerevisiae, indicating an important functional role of this CTD residue) [Saccharomyces cerevisiae]; malfunction (the lethality caused by the substitution of Ser5 to alanine in CTD can be circumvented by covalent tethering of mRNA capping enzymes to the CTD in fission yeast. Mutation of Thr4 in substrate RNAPII CTD is not lethal to fission yeast cells) [Schizosaccharomyces pombe]; physiological function (CTD Ser2 phosphorylation (Ser2-P) rises downstream of the transcription start site (TSS) and concurs with the entry of RNAPII in the productive elongation phase of transcription. The recruitment of kinases during this step is Ser5-P dependent, either in a direct or indirect way) [Homo sapiens]; physiological function (CTD Ser2 phosphorylation (Ser2-P) rises downstream of the transcription start site (TSS) and concurs with the entry of RNAPII in the productive elongation phase of transcription. The recruitment of kinases during this step is Ser5-P dependent, either in a direct or indirect way. Two enzymes share the job to phosphorylate Ser2: Bur1, which is recruited directly to RNAPII by Ser5-P, and Ctk1) [Saccharomyces cerevisiae]; physiological function (the cyclin-dependent kinase subunit Cdk7 of TFIIH phosphorylates Ser5 and Ser7 of the CTD early in the transcription cycle in a Mediator-dependent manner, which leads to the dissociation of Mediator. Subunit Cdk8 of the Mediator also phosphorylates CTD Ser5. The histone methyltransferase Set1, which trimethylates histone H3 lysine 4, a specific tag for epigenetic transcriptional activation, interacts with RNAP II dependent on CTD-Ser5-P and recruitment of Rpd3C(S), a histone H3 and H4 deacetylase, is also stimulated by Ser5-P. CTD Ser2 phosphorylation (Ser2-P) rises downstream of the transcription start site (TSS) and concurs with the entry of RNAPII in the productive elongation phase of transcription. The recruitment of kinases during this step is Ser5-P dependent, either in a direct or indirect way) [Drosophila melanogaster]; physiological function (the cyclin-dependent kinase subunit Cdk7 of TFIIH phosphorylates Ser5 and Ser7 of the CTD early in the transcription cycle in a Mediator-dependent manner, which leads to the dissociation of Mediator. Subunit Cdk8 of the Mediator also phosphorylates CTD Ser5. The histone methyltransferase Set1, which trimethylates histone H3 lysine 4, a specific tag for epigenetic transcriptional activation, interacts with RNAP II dependent on CTD-Ser5-P and recruitment of Rpd3C(S), a histone H3 and H4 deacetylase, is also stimulated by Ser5-P. CTD Ser2 phosphorylation (Ser2-P) rises downstream of the transcription start site (TSS) and concurs with the entry of RNAPII in the productive elongation phase of transcription. The recruitment of kinases during this step is Ser5-P dependent, either in a direct or indirect way. In protein-coding genes the Ser7-P is placed early in transcription, similar to Ser5-P, but its levels remain stable until the polyadenylation site) [Homo sapiens]
Function: physiological function (the cyclin-dependent kinase subunit Cdk7 of TFIIH phosphorylates Ser5 and Ser7 of the CTD early in the transcription cycle in a Mediator-dependent manner, which leads to the dissociation of Mediator. Subunit Cdk8 of the Mediator also phosphorylates CTD Ser5. The histone methyltransferase Set1, which trimethylates histone H3 lysine 4, a specific tag for epigenetic transcriptional activation, interacts with RNAP II dependent on CTD-Ser5-P and recruitment of Rpd3C(S), a histone H3 and H4 deacetylase, is also stimulated by Ser5-P. The recruitment of kinases during entry of RNAPII in the productive elongation phase of transcription is Ser5-P dependent, either in a direct or indirect way. In protein-coding genes the Ser7-P is placed early in transcription, similar to Ser5-P, but its levels remain stable until the polyadenylation site. Cdk7, the CTD-Ser5-kinase, is also the primary kinase for Ser7 phosphorylation in human cells) [Homo sapiens]; physiological function (the placement of the 7-methyl-guanosine cap on the 5' end of newly synthesized transcripts is phospho-CTD-dependent. Recruitment of the capping machinery is a main function of Ser5-P. Other protein interactions require the Ser5-P as well) [Schizosaccharomyces pombe]; physiological function (the placement of the 7-methyl-guanosine cap on the 5' end of newly synthesized transcripts is phospho-CTD-dependent. Recruitment of the capping machinery is a main function of Ser5-P. Other protein interactions require the Ser5-P as well. Nrd1, a factor involved in the 3' end formation and early termination of non-polyadenylated transcripts, interacts with CTD in a Ser5-P dependent manner in Saccharomyces cerevisiae. The cyclin-dependent kinase subunit Cdk7 of TFIIH phosphorylates Ser5 and Ser7 of the CTD early in the transcription cycle in a Mediator-dependent manner, which leads to the dissociation of Mediator. Subunit Srb10 of the Mediator also phosphorylates CTD Ser5. The histone methyltransferase Set1, which trimethylates histone H3 lysine 4, a specific tag for epigenetic transcriptional activation, interacts with RNAP II dependent on CTD-Ser5-P and recruitment of Rpd3C(S), a histone H3 and H4 deacetylase, is also stimulated by Ser5-P) [Saccharomyces cerevisiae]; physiological function (the placement of the 7-methyl-guanosine cap on the 5' end of newly synthesized transcripts is phospho-CTD-dependent. Recruitment of the capping machinery is a main function of Ser5-P. Other protein interactions require the Ser5-P as well. Nrd1, a factor involved in the 3' end formation and early termination of non-polyadenylated transcripts, interacts with CTD in a Ser5-P dependent manner in Saccharomyces cerevisiae. The cyclin-dependent kinase subunit Cdk7 of TFIIH phosphorylates Ser5 and Ser7 of the CTD early in the transcription cycle in a Mediator-dependent manner, which leads to the dissociation of Mediator. Subunit Srb10 of the Mediator also phosphorylates CTD Ser5. The histone methyltransferase Set1, which trimethylates histone H3 lysine 4, a specific tag for epigenetic transcriptional activation, interacts with RNAP II dependent on CTD-Ser5-P and recruitment of Rpd3C(S), a histone H3 and H4 deacetylase, is also stimulated by Ser5-P. Kin28, the CTD-Ser5-kinase, is also the primary kinase for Ser7 phosphorylation in yeast cells. Phosphorylation of Tyr1 in CTD occurs at all active genes in the yeast genome) [Saccharomyces cerevisiae]; physiological function (two enzymes share the job to phosphorylate Ser2: Bur1 orthologue Cdk9, which is directed to the transcription machinery by the Ser5-P dependent capping enzyme, and Lsk1, which is responsible for the majority of Ser2-P) [Schizosaccharomyces pombe]; physiological function (two enzymes share the job to phosphorylate Ser2: Bur1 orthologue Cdk9, which is directed to the transcription machinery by the Ser5-P dependent capping enzyme, and Lsk1,which is responsible for the majority of Ser2-P) [Schizosaccharomyces pombe]
Localisation: chromatin [Saccharomyces cerevisiae, Drosophila melanogaster, Schizosaccharomyces pombe]; nucleus [Saccharomyces cerevisiae, Drosophila melanogaster, Schizosaccharomyces pombe]

Bartkowiak, B.; Liu, P.; Phatnani, H.P.; Fuda, N.J.; Cooper, J.J.; Price, D.H.; Adelman, K.; Lis, J.T.; Greenleaf, A.L. CDK12 is a transcription elongation-associated CTD kinase, the metazoan ortholog of yeast Ctk1 (2010), Genes Dev., 24, 2303-2316.
Organisms: Drosophila melanogaster, Homo sapiens
Natural substrates and products: ATP + [DNA-directed RNA polymerase] -> ADP + phospho-[DNA-directed RNA polymerase] [Homo sapiens]; ATP + [DNA-directed RNA polymerase] -> ADP + phospho-[DNA-directed RNA polymerase] (Ser2 phosphorylation by dCDK12 in the C-terminal repeat domain, CTD) [Drosophila melanogaster]
Substrates and products: ATP + GST-tagged yCTD fusion protein -> ? (hCDK13 purified from nuclear extracts displays CTD kinase activity in vitro with recombinant GST-tagged yeast CTD fusion proteins as substrate, hyperphosphorylation of the CTD by hCDK13 kinase) [Homo sapiens]; ATP + [DNA-directed RNA polymerase] -> ADP + phospho-[DNA-directed RNA polymerase] (Ser phosphorylation in the C-terminal repeat domain, CTD) [Homo sapiens]; Drosophila CDK12 manifests CTD kinase activity in vitro [Drosophila melanogaster]
Cofactors: ATP [Homo sapiens, Drosophila melanogaster]; cyclin K is associated with purified dCDK12, implicating it as the cyclin subunit of this CTD kinase [Drosophila melanogaster]
Metals and ions: Mg2+ (required) [Homo sapiens, Drosophila melanogaster]
Function: evolution (the human orthologue of Saccharomyces cerevisiae Ctk1 is one or both of the isozyme pair, hCDK12-hCDK13) [Homo sapiens]; evolution (the metazoan orthologue of Saccharomyces cerevisiae Ctk1 in Drosophila melanogaster is dCDK12) [Drosophila melanogaster]; malfunction (RNAi knockdown of dCDK12 in S2 cells alters the phosphorylation state of the CTD, reducing its Ser2 phosphorylation levels) [Drosophila melanogaster]; metabolism (the majority of Ser2 phosphorylation on productively elongating RNAPII in Saccharomyces cerevisiae appears to be catalyzed by CTDK-I, a three-subunit enzyme consisting of Ctk1 (a CDK homologue), Ctk2 (a cyclin homologue), and Ctk3) [Drosophila melanogaster]
Localisation: chromatin [Homo sapiens]; chromatin (dCDK12 is present on the transcribed regions of active genes. dCDK12 amounts are lower at the 5' end and higher in the middle and at the 3 end of genes (both normalized to RNAPII)) [Drosophila melanogaster]; chromatin (distribution of hCDK12 on chromosomes, overview) [Homo sapiens]; distribution of dCDK12 and hyperphosphorylated RNAPII (Pol II0) on Dm polytene chromosomes by fluorescence microscopy. The dCDK12 kinase appears to be closely associated with Pol II0, not only at loci expressed normally during development, but also at heat-shock loci [Drosophila melanogaster]; nucleus [Homo sapiens, Drosophila melanogaster]
Source tissue: HeLa cell [Homo sapiens]; S2 cell [Drosophila melanogaster]
Variants: RNAi knockdown of dCDK12 in S2 cells. Chimeric yeast/human versions of Ctk1 containing the kinase homology domains of hCDK12/13 (or hCDK9) are functional in yeast cells (and also in vitro) [Drosophila melanogaster]; RNAi knockdown of hCDK12 in HeLa cells. Chimeric yeast/human versions of Ctk1 containing the kinase homology domains of hCDK12/13 (or hCDK9) are functional in yeast cells (and also in vitro). siRNA knockdown of hCDK12 in HeLa cells results in alterations in the CTD phosphorylation state [Homo sapiens]; RNAi knockdown of hCDK13 in HeLa cells. chimeric yeast/human versions of Ctk1 containing the kinase homology domains of hCDK12/13 (or hCDK9) are functional in yeast cells (and also in vitro) [Homo sapiens]
Subunits: cyclin K is associated with purified dCDK12, implicating it as the cyclin subunit of this CTD kinase [Drosophila melanogaster]
Cloning: dCDK12, recombinant expression of the His-tagged chimeric mutant Ctk1/12 kinase in Saccharomyces cerevisiae strain FY23 [Drosophila melanogaster]; hCDK12, recombinant expression of the His-tagged chimeric mutant Ctk1/12 kinase in Saccharomyces cerevisiae strain FY23 [Homo sapiens]; hCDK13, recombinant expression of the His-tagged chimeric mutant Ctk1/13 kinase in Saccharomyces cerevisiae strain FY23 [Homo sapiens]
Purification: native hCDK13 from nuclear extracts of HeLa cells by Ion exchange chromatography and affinity chromatography, recombinant His-tagged chimeric mutant Ctk1/13 kinase from Saccharomyces cerevisiae strain FY23 by cation exchange chromatography and nickel affinity chromatography [Homo sapiens]; recombinant His-tagged chimeric mutant Ctk1/12 kinase from Saccharomyces cerevisiae strain FY23 by cation exchange chromatography and nickel affinity chromatography [Drosophila melanogaster]; recombinant His-tagged chimeric mutant Ctk1/12 kinase from Saccharomyces cerevisiae strain FY23 by cation exchange chromatographyand nickel affinity chromatography [Homo sapiens]

Tyagi, S.; Ochem, A.; Tyagi, M. DNA-dependent protein kinase interacts functionally with the RNA polymerase II complex recruited at the human immunodeficiency virus (HIV) long terminal repeat and plays an important role in HIV gene expression (2011), J. Gen. Virol., 92, 1710-1720.
Organisms: Homo sapiens
Natural substrates and products: ATP + HIV Tat -> ADP + phosphorylated HIV-Tat; ATP + [DNA-directed RNA polymerase] -> ADP + phospho-[DNA-directed RNA polymerase] (enzyme DNA-PK phosphorylates all three serine residues, Ser2, Ser5, and Ser7, of C-terminal domain, CTD)
Substrates and products: ATP + HIV Tat -> ADP + phosphorylated HIV-Tat (Tat is an efficient substrate for DNA-PK only in the presence of DNA, three putative target sites of DNA-PK phosphorylation); ATP + [DNA-directed RNA polymerase] -> ADP + phospho-[DNA-directed RNA polymerase] (enzyme DNA-PK phosphorylates all three serine residues, Ser2, Ser5, and Ser7, of C-terminal domain, CTD. Serine residues at positions 2 and 7 are preferred to serine 5)
Cofactors: ATP
Metals and ions: Mg2+ (required)
Activators (+): DNA-PK is active only in the presence of DNA, no activity in absence of DNA
Function: malfunction (significant impact of DNA-PK knockdown on HIV transcription); physiological function (DNA-dependent protein kinase DNA-PK is a component of the RNAP II complex involved in HIV transcription, the enzyme interacts functionally with the RNA polymerase II complex recruited at the human immunodeficiency virus (HIV) long terminal repeat and plays an important specific role in HIV gene expression. Phosphorylation of residue Ser5 of the RNAP II CTD is linked with the initiation phase of HIV transcription, while phosphorylation of Ser-2 of the CTD is found to be correlated with the elongation phase of HIV gene expression. The transcription factor (TF) IIH complex does not play any role during the elongation phase of transcription. In the absence of TNF-alpha stimulation, the latent proviruses carry both DNA-PK and RNAP II at extremely low levels. TNF-alpha activation for 3 h results in a sixfold increase in the amount of RNAP II at the promoter, and also an increase in DNA-P level. Higher levels of DNA-PK and RNAP II up to the 5' region of the env gene, but lower levels further into the downstream regions. DNA-PK is involved in both the initiation and elongation phases of transcription, albeit more significantly during elongation. DNA-PK facilitates HIV-1 transcription essentially by phosphorylating the RNAP II CTD, and Tat phosphorylation also contributes significantly to HIV replication)
Localisation: nucleus
Source tissue: HL3T1 cell; JURKAT cell
Temperature optimum: 37 °C (assay at)

Badjatia, N.; Ambrosio, D.L.; Lee, J.H.; Guenzl, A. Trypanosome cdc2-related kinase 9 controls spliced leader RNA cap4 methylation and phosphorylation of the RNA polymerase II subunit RPB1 (2013), Mol. Cell. Biol., 33, 1965-1975.
Organisms: Trypanosoma brucei
Natural substrates and products: ATP + [DNA-directed RNA polymerase] -> ADP + phospho-[DNA-directed RNA polymerase] (enzyme phosphorylates residues in the C-terminal domain, CTD, of the largest RNA polymerase II (RNA Pol II) subunit, RPB1)
Cofactors: ATP
Metals and ions: Mg2+ (required)
Function: evolution (protistan organisms, such as amoebozoa, kinetoplastids, trichomonads, and diplomonads, which have diverged very early from other eukaryotic lineages, lack repetitive CTD motifs); malfunction (silencing the expression of Trypanosoma brucei cdc2-related kinase 9 (CRK9) leads to a loss of RPB1 phosphorylation, but that does not impair RNA Pol II transcription or cotranscriptional m7G capping. Instead, CRK9 silencing leads to a block of spliced leader (SL) trans splicing, an essential step in trypanosome mRNA maturation, that is caused by hypomethylation of the SL RNA's unique cap4.); physiological function (human parasite Trypanosoma brucei lacks the heptad repeats and a CDK7 orthologue. Characterization of trypanosome TFIIH does not identify a kinase component. The Trypanosoma brucei CTD nevertheless is phosphorylated by cdc2-related kinase 9 (CRK9) and is essential for transcription. RPB1 phosphorylation and SL RNA cap4 formation depend on CRK9 kinase activity. CRK9-dependent RPB1 phosphorylation is neither required for transcription initiation at the SLRNA promoter nor an essential modification for transcription elongation within the protein coding gene arrays)
Variants: CRK9 silencing by expression of RNAi
Cloning: gene CRK9, quantitative real-time reverse transcription-PCR expression analysis

Bataille, A.R.; Jeronimo, C.; Jacques, P.E.; Laramee, L.; Fortin, M.E.; Forest, A.; Bergeron, M.; Hanes, S.D.; Robert, F. A universal RNA polymerase II CTD cycle is orchestrated by complex interplays between kinase, phosphatase, and isomerase enzymes along genes (2012), Mol. Cell, 45, 158-170.
Organisms: Saccharomyces cerevisiae
Natural substrates and products: ATP + [DNA-directed RNA polymerase] -> ADP + phospho-[DNA-directed RNA polymerase]; ATP + [DNA-directed RNA polymerase] -> ADP + phospho-[DNA-directed RNA polymerase] (Ctk1 is the major serine 2 kinase in vivo)
Substrates and products: ATP + C-terminal domain of RNA polymerase II -> ADP + phosphorylated C-terminal domain of RNA polymerase II (the recombinant GST-tagged CTD substrate is hyperphosphorylated by Kin28); ATP + [DNA-directed RNA polymerase] -> ADP + phospho-[DNA-directed RNA polymerase] (in vitro, Ctk1 complex can phosphorylate the CTD at all three serines, although with different efficiencies. Ctk1 phosphorylates Ser2 in vitro); ATP + [DNA-directed RNA polymerase] -> ADP + phospho-[DNA-directed RNA polymerase] (phosphorylation of Ser2, Ser5, and Ser7 in CTD); ATP + [DNA-directed RNA polymerase] -> ADP + phospho-[DNA-directed RNA polymerase] (phosphorylation of Ser5 and Ser7 in CTD, Bur1 phosphorylates Ser2 in vitro)
Cofactors: ATP
Metals and ions: Mg2+ (required)
Inhibitors (-): the enzyme activity of CTD kinase Bur1 is repressed in the presence of a functional CTD kinase Kin28 complex
Function: metabolism (the universal RNA polymerase II CTD cycle is orchestrated by complex interplays between kinase, phosphatase, and isomerase enzymes along genes); physiological function (transcription by RNA polymerase II (RNAPII) is coupled to mRNA processing and chromatin modifications via the C-terminal domain (CTD) of its largest subunit, consisting of multiple repeats of the heptapeptide YSPTSPS involving a CTD kinase. The CTD cycle is uniform across genes. Proline isomerization is a key regulator of CTD dephosphorylation at the end of genes. Bur1 is a potent Ser5 and Ser7 kinase); physiological function (transcription by RNA polymerase II (RNAPII) is coupled to mRNA processing and chromatin modifications via the C-terminal domain (CTD) of its largest subunit, consisting of multiple repeats of the heptapeptide YSPTSPS involving a CTD kinase. The CTD cycle is uniform across genes. Proline isomerization is a key regulator of CTD dephosphorylation at the end of genes. Enzyme Ctk1 does not play any significant role in maintaining P-Ser5 and P-Ser7 levels in wild-type cells, the phosphorylation activity versus Ser5 and Ser7 is mainly in an opportunistic manner. Ctk1 is the major serine 2 kinase during transcription in vivo); physiological function (transcription by RNA polymerase II (RNAPII) is coupled to mRNA processing and chromatin modifications via the C-terminal domain (CTD) of its largest subunit, consisting of multiple repeats of the heptapeptide YSPTSPS involving a CTD kinase. The CTD cycle is uniform across genes. Proline isomerization is a key regulator of CTD dephosphorylation at the end of genes. Kin28 is the main CTD kinase. sThe kinase activity of Kin28 downregulates the activity of Bur1 against P-Ser5 and 7 along the coding region)
Localisation: profiling of the location of the RNAPII phosphorylated isoforms in wild-type cells and mutants for most CTD modifying enzymes. The CTD cycle is uniform across genes; nucleus
Variants: generation of a bur1 knockout mutant bur1DELTA; generation of a ctk1 knockout mutant ctk1DELTA
pH optimum: 6.5 (assay at)
Temperature optimum: 30 °C (assay at)

Di Vona, C.; Bezdan, D.; Islam, A.B.; Salichs, E.; Lopez-Bigas, N.; Ossowski, S.; de la Luna, S. Chromatin-wide profiling of DYRK1A reveals a role as a gene-specific RNA polymerase II CTD kinase (2015), Mol. Cell, 57, 506-520.
Organisms: Homo sapiens
Natural substrates and products: ATP + [DNA-directed RNA polymerase] -> ADP + phospho-[DNA-directed RNA polymerase] (DYRK1A phosphorylates the C-terminal domain of RNA polymerase II at Ser2 and Ser5. The mammalian RNAPII C-terminal domain consists of 52 hepta-residue repeats (YSPTSPS), and its phosphorylation governs the paused or elongating phases of the transcription cycle); DYRK1A targets contain a TCTCGCGAGA motif, which drives DYRK1A-dependent activation. DYRK1A interacts with RNAPII independently of its kinase activity
Substrates and products: ATP + DYRKtide -> ADP + phospho-DYRKtide; ATP + [DNA-directed RNA polymerase] -> ADP + phospho-[DNA-directed RNA polymerase] (DYRK1A phosphorylates the C-terminal domain of RNA polymerase II at Ser2 and Ser5)
Cofactors: ATP
Metals and ions: Mg2+ (required)
Inhibitors (-): harmine
Function: malfunction (DYRK1A depletion leads to reduced Ser2/Ser5 phosphorylation at its target promoters. The combination of the loss of RNAPII association to the target promoters together with the reduced CTD phosphorylation of the elongating RNAPII is responsible for the reduced expression of the target genes upon DYRK1A depletion); metabolism (DYRK1A is a dosage-sensitive protein kinase that fulfills key roles during development and in tissue homeostasis. DYRK1A-bound promoters show a higher occurrence of activating chromatin modifications when compared with genes that do not associate with DYRK1A, including high levels of H3K4me3 and H3K4me2 surrounding TSSs or elevated H3K36me3 in the gene body); physiological function (Down syndrome-associated kinase DYRK1A regulates transcription of a subset of genes by associating to their proximal promoter regions and phosphorylating the C-terminal domain of the RNA polymerase II. Protein kinase DYRK1A is recruited to proximal promoters of growth-related genes, genome-wide analysis, overview. DYRK1A recruitment to its target genes is independent of cell growth conditions and the enzyme is recruited to chromatin in both proliferating and resting cells. Enzyme DYRK1A shows ability to activate transcription when tethered to a minimal promoter, relationship between DYRK1A promoter occupancy and the transcriptional activity of its target genes, overview. The TCTCGCGAGA sequence is a regulatory motif in DYRK1A target promoters)
Localisation: chromatin (DYRK1A peaks overlapped with nucleosome-depleted regions); cytoplasm; nucleus (nuclear DYRK1A is associated with high molecular weight complexes that co-fractionate with RNAPII)
Source tissue: glioblastoma cell; HeLa cell; T-98G cell
Variants: DYRK1A expression is downregulated by lentiviral delivery of a DYRK1A-specific shRNA, reduction in expression of DYRK1A target genes in T98G and HeLa cells after DYRK1A knockdown with two shRNAs targeting different regions of DYRK1A

Allepuz-Fuster, P.; Martinez-Fernandez, V.; Garrido-Godino, A.I.; Alonso-Aguado, S.; Hanes, S.D.; Navarro, F.; Calvo, O. Rpb4/7 facilitates RNA polymerase II CTD dephosphorylation (2014), Nucleic Acids Res., 42, 13674-13688.
Organisms: Saccharomyces cerevisiae
Natural substrates and products: ATP + [DNA-directed RNA polymerase] -> ADP + phospho-[DNA-directed RNA polymerase] (CTK1 phosphorylates the C-terminal domain of RNA polymerase II at Ser2 and Ser5); ATP + [DNA-directed RNA polymerase] -> ADP + phospho-[DNA-directed RNA polymerase] (KIN28 phosphorylates the C-terminal domain of RNA polymerase II at Ser2 and Ser5); ATP + [DNA-directed RNA polymerase] -> ADP + phospho-[DNA-directed RNA polymerase] (SRB10 phosphorylates the C-terminal domain of RNA polymerase II at Ser2 and Ser5)
Cofactors: ATP
Metals and ions: Mg2+ (required)
Activators (+): the Rpb4 and Rpb7 subunits of eukaryotic RNA polymerase II (RNAPII) facilitate RNA polymerase II CTD dephosphorylation
Function: metabolism (phosphorylation state of the C-terminal domain of RNA polymerase II, detailed overview); physiological function (Ctk1, the main Ser2 kinase in coding and 3'-end regions, is required for cotranscriptional recruitment of the polyadenylation machinery. The Rpb4 and Rpb7 subunits of eukaryotic RNA polymerase II as Rpb4/7 heterodimer is important to maintain proper levels of RNAPII phosphorylation, and it functions by a mechanism(s) that involves Rpb4/7-dependent association, recruitment and/or accessibility, of key CTD modifying enzymes, phosphorylation of RNAPII CTD is altered in Rpb4/7 mutants); physiological function (Kin28 (mammalian Cdk7), a Ser5/Ser7 kinase, facilitates transcription and formation of the scaffold complex together with Ser2/Ser5 kinase Srb10 (mammalian Cdk8). Kin28 is part of the TFIIH initiation complex and phosphorylates Ser5 to promote cotranscriptional 5' mRNA capping, and in mammals also phosphorylates Ser7 during promoter-proximal pausing and perhaps during termination. The Rpb4 and Rpb7 subunits of eukaryotic RNA polymerase II as Rpb4/7 heterodimer is important to maintain proper levels of RNAPII phosphorylation, and it functions by a mechanism(s) that involves Rpb4/7-dependent association, recruitment and/or accessibility, of key CTD modifying enzymes, phosphorylation of RNAPII CTD is altered in Rpb4/7 mutants); physiological function (Srb10 (mammalian Cdk8), a Ser2/Ser5 kinase, is part of the Mediator complex and inactivatesRNAPII prior to pre-initiation complex formation, and, together with Kin28 (a Ser5/Ser7 kinase), facilitates transcription and formation of the scaffold complex. The Rpb4 and Rpb7 subunits of eukaryotic RNA polymerase II as Rpb4/7 heterodimer is important to maintain proper levels of RNAPII phosphorylation, and it functions by a mechanism(s) that involves Rpb4/7-dependent association, recruitment and/or accessibility, of key CTD modifying enzymes, phosphorylation of RNAPII CTD is altered in Rpb4/7 mutants)
Localisation: chromatin; nucleus
Variants: T162A (the kin28-T162A allele, which does not display a slow growth phenotype, has reduced activity in vitro, but does not detectably affect CTD phosphorylation and capping enzymes recruitment in vivo); T17D (the mutant has decreased CTD kinase activity, a defect in capping enzyme recruitment, and is slow growing at 25°C and 37°C)

Devaiah, B.N.; Lewis, B.A.; Cherman, N.; Hewitt, M.C.; Albrecht, B.K.; Robey, P.G.; Ozato, K.; Sims, R.J.; Singer, D.S. BRD4 is an atypical kinase that phosphorylates serine2 of the RNA polymerase II carboxy-terminal domain (2012), Proc. Natl. Acad. Sci. USA, 109, 6927-6932.
Organisms: Mus musculus
Natural substrates and products: ATP + [DNA-directed RNA polymerase] -> ADP + phospho-[DNA-directed RNA polymerase] (phosphorylation at Ser2 by BRD4 kinase. BRD4 phosphorylates the Pol II CTD in in vitro transcription reactions)
Substrates and products: ATP + [DNA-directed RNA polymerase] -> ADP + phospho-[DNA-directed RNA polymerase] (BRD4 phosphorylates CTD proteins containing the consensus sequence and Ala substitutions at Ser5 and Ser7, but it does not phosphorylate Ser2 substitutions either alone or combined with Ser5. BRD4 phosphorylates all consensus CTD heptad repeats. Assay substrate is recombinant full-length human GST-tagged CTD); BRD4 autophosphorylation in an in vitro kinase reaction. Phoshorylation site determination with RNA Pol II CTD using a series of GST-CTD fusions with 25- or 16-heptad repeats bearing alanine substitutions in every heptad at Ser2, Ser5, Ser7, or Thr4 as substrates
Cofactors: ATP
Metals and ions: Mg2+ (required)
Inhibitors (-): (S)-2-(4-(4-chlorophenyl)-2,3,9-trimethyl-6H-thieno[3,2-f][1,2,4]triazolo[4,3-a][1,4]diazepin-6-yl)acetamide (i.e. CPI203, phosphorylation of the CTD Ser2 is inhibited in vivo by a BRD4 inhibitor that blocks its binding to chromatin); (S)-tert-butyl 2-(4-(4-chlorophenyl)-2,3,9-trimethyl-6H-thieno[3,2-f][1,2,4]triazolo[4,3-a][1,4]diazepin-6-yl)acetate (i.e. JQ1); 5,6-dichloro-1-beta-D-ribofuranosylbenzimidazole; apigenin; BRD4 phosphorylation of the CTD is not affected by either flavopiridol or roscovitine. Inhibitors of DNA-PK and MAP (Erk1/2) CTD kinases as well as common broad spectrum kinase inhibitors have no effect on BRD4
IC50: 0.022-0.081 mM for (S)-tert-butyl 2-(4-(4-chlorophenyl)-2,3,9-trimethyl-6H-thieno[3,2-f][1,2,4]triazolo[4,3-a][1,4]diazepin-6-yl)acetate (pH 6.0-7.5, temperature not specified in the publication); 0.03-0.099 mM for (S)-2-(4-(4-chlorophenyl)-2,3,9-trimethyl-6H-thieno[3,2-f][1,2,4]triazolo[4,3-a][1,4]diazepin-6-yl)acetamide (pH 6.0-7.5, temperature not specified in the publication)
KM: 0.000085 mM for [DNA-directed RNA polymerase] (recombinant enzyme, pH 6.0-7.5, temperature not specified in the publication); 0.01 mM for ATP (recombinant enzyme, pH 6.0-7.5, temperature not specified in the publication)
Function: malfunction (loss of the enzyme BRD4 is associated with metastatic breast cancer. BRD4 knockdown suppresses global transcription in murine embryonic fibroblasts, overview); physiological function (the bromodomain protein BRD4 is an atypical kinase that phosphorylates serine 2 of the RNA polymerase II C-terminal domain directly both in vitro and in vivo under conditions where other CTD kinases are inactive. It is involved in acute myeloid leukemia, multiple myeloma, Burkitt's lymphoma, NUT midline carcinoma, colon cancer, and inflammatory disease. BRD4 also contributes to regulation of both cell cycle and transcription of oncogenes, HIV, and human papilloma virus. It is a regulator of eukaryotic transcription)
Localisation: nucleus
Source tissue: embryonic fibroblast
Post-translational modification: phosphoprotein (recombinant BRD4, purified from insect SF9 cells, autophosphorylates, and recombinant BRD4 purified from Escherichia coli also autophosphorylates)
Subunits: BRD4 domain mapping by mass spectrometry, comparison of kinase subdomain architecture and organization of eukaryotic protein kinases and atypical protein kinases, overview
pH optimum: 6-7.5 (high activity)
pH range: 6-9 (active at)
Cloning: recombinant expression of BRD4 in Escherichia coli and in Spodoptera frugiperda Sf9 insect cells, in vitro transcription was done using HeLa nuclear extract and the MHC I gene promoter in the presence of ATP
Purification: recombinant BRD4 from Escherichia coli and from Spodoptera frugiperda Sf9 insect cells
Application: medicine (the bromodomain protein, BRD4, is a therapeutic target in acute myeloid leukemia, multiple myeloma, Burkitts lymphoma, NUT midline carcinoma, colon cancer, and inflammatory disease. Loss of the enzyme BRD4 is a prognostic signature for metastatic breast cancer)

Enzyme: EC 2.7.11.23: [RNA-polymerase]-subunit kinase.
Heidemann 2013, Names used: Bur1 [Saccharomyces cerevisiae]; cdk7 [Homo sapiens, Drosophila melanogaster]; CDK8 [Homo sapiens, Drosophila melanogaster]; CDK9 [Homo sapiens, Schizosaccharomyces pombe]; Crk1 [Schizosaccharomyces pombe]; Ctk1 [Saccharomyces cerevisiae]; Kin28 [Saccharomyces cerevisiae]; Lsk1 [Schizosaccharomyces pombe]; Mcs6 [Schizosaccharomyces pombe]; mitotic catastrophe suppressor 6 (UniProt) [Schizosaccharomyces pombe]; Plk3 [Homo sapiens]; Srb10 [Saccharomyces cerevisiae]; TFIIH kinase [Saccharomyces cerevisiae]
Bartkowiak 2010, Protein: Cdk12 (Q9VP22) [Drosophila melanogaster]; CDK13 (Q14004), CDK12 (Q9NYV4) [Homo sapiens]
Bartkowiak 2010, Names used: CG7597 [Drosophila melanogaster]; CTD kinase [Homo sapiens, Drosophila melanogaster]; dCDK12 [Homo sapiens, Drosophila melanogaster]; dCDK13 [Homo sapiens]
Tyagi 2011, Names used: CTD kinase; DNA-dependent protein kinase; DNA-PK
Badjatia 2013, Names used: cdc2-related kinase 9; CRK9
Bataille 2012, Protein: KIN28 (P06242), SGV1 (P23293), CTK1 (Q03957)
Bataille 2012, Names used: Bur1; CTD kinase; Ctk1; Kin28
Di Vona 2015, Names used: Down syndrome-associated kinase; DYRK1A
Allepuz-Fuster 2014, Protein: KIN28 (P06242), SSN3 (P39073), CTK1 (Q03957)
Allepuz-Fuster 2014, Names used: CTD kinase; Ctk1; Kin28; Ser5/Ser7 kinase; Srb10
Devaiah 2012, Protein: Brd4 (Q9ESU6)
Devaiah 2012, Names used: BRD4; RNA polymerase II CTD Ser2 kinase